MNXR118411: 3-O-methylmyricetin 7-O-methyltransferase

Reaction: S-adenosyl-L-homocysteine + 3,7-dimethylmyricetin = S-adenosyl-L-methionine + 3-O-methylmyricetin
Mass and charge balanced.
EC numbers: 2.1.1

The same reaction in each source database:
- MetaCyc RXN-13921 (3-O-methylmyricetin 7-O-methyltransferase): S-adenosyl-L-methionine + 3-O-methylmyricetin => 3,7-dimethylmyricetin + S-adenosyl-L-homocysteine + H+
- ModelSEED rxn48565 (3-O-methylmyricetin 7-O-methyltransferase): S-Adenosyl-L-methionine + 3-O-methylmyricetin = S-Adenosyl-homocysteine + H+ + 3,7-dimethylmyricetin
